(E)-sinapaldehyde + UDP-alpha-D-glucose = 4-O-(beta-D-glucosyl)-4-trans-sinapoyl aldehyde + UDP + H(+)
Rhea reaction RHEA:57712

Left side:
- (E)-sinapaldehyde: CHEBI:27949; formula C11H12O4, charge 0; SMILES COc1cc(/C=C/C=O)cc(OC)c1O
- UDP-alpha-D-glucose [UDP-α-D-glucose(2−)]: CHEBI:58885; formula C15H22N2O17P2, charge -2; SMILES O=c1ccn([C@@H]2O[C@H](COP(=O)([O-])OP(=O)([O-])O[C@H]3O[C@H](CO)[C@@H](O)[C@H](O)[C@H]3O)[C@@H](O)[C@H]2O)c(=O)[nH]1
Right side:
- 4-O-(beta-D-glucosyl)-4-trans-sinapoyl aldehyde [(E)-sinapaldehyde 4-O-β-D-glucopyranoside]: CHEBI:142126; formula C17H22O9, charge 0; SMILES COc1cc(/C=C/C=O)cc(OC)c1O[C@@H]1O[C@H](CO)[C@@H](O)[C@H](O)[C@H]1O
- UDP [UDP(3−)]: CHEBI:58223; formula C9H11N2O12P2, charge -3; SMILES O=c1ccn([C@@H]2O[C@H](COP(=O)([O-])OP(=O)([O-])[O-])[C@@H](O)[C@H]2O)c(=O)[nH]1
- H(+) [hydron]: CHEBI:15378; formula H, charge 1; SMILES [H+]
Reaction SMILES (left to right): [H]C(=O)/C=C/C1=CC(OC)=C(O)C(OC)=C1.O=C1C=CN([C@@H]2O[C@H](COP(=O)([O-])OP(=O)([O-])O[C@H]3O[C@H](CO)[C@@H](O)[C@H](O)[C@H]3O)[C@@H](O)[C@H]2O)C(=O)N1>>COC1=CC(/C=C/C=O)=CC(OC)=C1O[C@@H]1O[C@H](CO)[C@@H](O)[C@H](O)[C@H]1O.O=C1C=CN([C@@H]2O[C@H](COP(=O)([O-])OP(=O)([O-])[O-])[C@@H](O)[C@H]2O)C(=O)N1.[H+]
Status: approved, chemically balanced.
Cross-references: MetaCyc RXN-92

Enzymes curated in Swiss-Prot (3 proteins, 1 organisms):
- Arabidopsis thaliana (Mouse-ear cress): UGT72E3, UDP-glycosyltransferase 72E3 (O81498; experimental; PMID:15907484); UGT72E1, UDP-glycosyltransferase 72E1 (Q94A84; experimental; PMID:15907484); UGT72E2, UDP-glycosyltransferase 72E2 (Q9LVR1; experimental; PMID:15907484)

Literature: PMID:15907484
